GDP-mannose 4,6-dehydratase (gmd, b2053, UniProt P0AC88); also called GDP-D-mannose dehydratase

Organism: Escherichia coli K-12 MG1655
EC: 4.2.1.47
General function: Involved in catalytic activity
Specific function: GDP-mannose = GDP-4-dehydro-6-deoxy-D-mannose + H(2)O

Reactions
Guanosine diphosphate mannose => GDP-4-Dehydro-6-L-deoxygalactose

Pathways
Amino sugar and nucleotide sugar metabolism II (PW000887); colanic acid building blocks biosynthesis (PW000951)

Metabolites
GDP-4-Dehydro-6-deoxy-D-mannose; GDP-4-dehydro-6-deoxy-α-D-mannose; GDP-4-Dehydro-6-L-deoxygalactose; Guanosine diphosphate mannose; Water

Gene Ontology
Component: cell part; intracellular
Function: binding; carbon-oxygen lyase activity; catalytic activity; coenzyme binding; cofactor binding; GDP-mannose 4,6-dehydratase activity; hydro-lyase activity; lyase activity
Process: alcohol metabolic process; cellular metabolic process; GDP-mannose metabolic process; hexose metabolic process; mannose metabolic process; metabolic process; monosaccharide metabolic process; small molecule metabolic process

References
PMID 7815923, PMID 9278503, PMID 16738553, PMID 9097040, PMID 10673432, PMID 8759852, PMID 9257704